hsa-miR-7154-3p
Homo sapiens, miRTarBase

Content: experimentally tested microRNA to target interactions; genes are those of the organism named

Weak evidence from HITS-CLIP, PMID 19536157 (1):
WRN

Weak evidence from HITS-CLIP, PMID 23313552 (3):
NEGR1, XPO6, MIDN

Weak evidence from HITS-CLIP, PMID 23706177 (1):
- CDKAL1 (CDKAL1 threonylcarbamoyladenosine tRNA methylthiotransferase)

Weak evidence from HITS-CLIP, PMID 23824327 (13):
- GABRB2 (gamma-aminobutyric acid type A receptor subunit beta2)
- ERCC6L2 (ERCC excision repair 6 like 2)
- GFRA1 (GDNF family receptor alpha 1)
- ZNF280C (zinc finger protein 280C)
- MARCHF6 (membrane associated ring-CH-type finger 6)
- CDK12 (cyclin dependent kinase 12)
- CRISPLD2 (cysteine rich secretory protein LCCL domain containing 2)
- POLG (DNA polymerase gamma, catalytic subunit)
- NFAM1 (NFAT activating protein with ITAM motif 1)
- NEK9 (NIMA related kinase 9)
- PIP4K2A (phosphatidylinositol-5-phosphate 4-kinase type 2 alpha)
- CYLD (CYLD lysine 63 deubiquitinase)
- LDB2 (LIM domain binding 2)

Weak evidence from HITS-CLIP, PMID 24906430 (1):
CHST11

Weak evidence from HITS-CLIP, PMID 28735896 (1):
ETV3

Weak evidence from PAR-CLIP, PMID 20371350 (15):
- COX6B1 (cytochrome c oxidase subunit 6B1)
- CSF1 (colony stimulating factor 1)
- DBNDD2 (dysbindin domain containing 2)
- FN3K (fructosamine 3 kinase)
- GRWD1 (glutamate rich WD repeat containing 1)
- HIPK1 (homeodomain interacting protein kinase 1)
- MEX3A (mex-3 RNA binding family member A)
- NKAP (NFKB activating protein)
- PEG10 (paternally expressed 10)
- RAB6C (RAB6C, member RAS oncogene family)
- RUNX3 (RUNX family transcription factor 3)
- SAMD4B (sterile alpha motif domain containing 4B)
- SLC27A1 (solute carrier family 27 member 1)
- THRA (thyroid hormone receptor alpha)
- VASN (vasorin)

Weak evidence from PAR-CLIP, PMID 21572407 (5):
- CCNG1 (cyclin G1)
- GPR27 (G protein-coupled receptor 27)
- MTHFR (methylenetetrahydrofolate reductase)
- RAB34 (RAB34, member RAS oncogene family)
- SCD (stearoyl-CoA desaturase)

Weak evidence from PAR-CLIP, PMID 22012620 (2):
- EDA2R (ectodysplasin A2 receptor)
- PHC1 (polyhomeotic homolog 1)

Weak evidence from PAR-CLIP, PMID 22100165 (2):
LUZP1, PLCG1

Weak evidence from PAR-CLIP, PMID 22291592 (1):
- CSNK1G2 (casein kinase 1 gamma 2)

Weak evidence from PAR-CLIP, PMID 23446348 (7):
RTL8A, UBE2D3, NIPAL3, CDK2, SLC25A37, PYCARD, ZNF529

Weak evidence from PAR-CLIP, PMID 23592263 (43):
CLPSL1 CALR UBN2 CHAC1 SCAMP4 SMYD1 ZMAT5 MGAT5 KSR2 GPR107 PACSIN1 NUAK2 ARHGDIA ATG13 BICDL1 ZNF444 HMX1 NAA50 SMIM7 ZNF689 RECK CS PCYT1A YWHAG MPDU1
ST7L SLC38A7 ARHGAP39 HBP1 SOX11 RAB11B EFNA3 CYP2W1 CLSTN1 TJP3 ZNF17 TRAF1 C1orf226 VWA1 CASKIN1 GPRC5A ANKRD40 ZBTB45

Weak evidence from PAR-CLIP, PMID 26701625 (36):
PGAM5, LMNB2, PIP4K2C, HSPG2, GTPBP1, CHERP, NPLOC4, ADCY9, COL1A1, PPP1R18, IER3, KDM2A, CBL, NDRG1, ARL2, NACC1, SRF, WBP2, ADAMTSL1, HPCAL1, PLXNB1, GTF2F1, MSI2, HNRNPUL1, PKM,
KLF16, HIC2, CDK6, PPP6R1, RPL13A, GMEB2, SOCS7, KLC2, REXO1, RAB5B, MLLT1

Weak evidence from PAR-CLIP, PMID 27292025 (4):
GRHL2, NPC1L1, INTS13, ZDHHC9
